L-valine biosynthesis in Spinacia oleracea (Spinach)

Class: Amino-acid biosynthesis

Sub-pathway: L-valine from pyruvate
Step 2 of 4: Ketol-acid reductoisomerase, chloroplastic, gene AHRI, UniProt Q01292, EC 1.1.1.86
  (2R)-2,3-dihydroxy-3-methylbutanoate + NADP(+) = (2S)-2-acetolactate + NADPH + H(+) [RHEA:22068]
  (2R,3R)-2,3-dihydroxy-3-methylpentanoate + NADP(+) = (S)-2-ethyl-2-hydroxy-3-oxobutanoate + NADPH + H(+) [RHEA:13493]
  Cofactors: Mg(2+)
  Location: Plastid, chloroplast
